Integrating immunotherapy and targeted therapy in cancer treatment: mechanistic insights and clinical implications
Integrating immunotherapy and targeted therapy in cancer treatment: mechanistic insights and clinical implications. Johann S. Bergholz, et al. Clin Cancer Res. ;26(21):5557-5566. PMC7641965, F1

Generation of an immune suppressive tumor microenvironment. (1) Regulatory T-cells (TRegs) suppress immune response via direct cell contact and humoral mechanisms. TRegs constitutively express CTLA-4, which binds to CD80 and CD86 on antigen-presenting cells, such as dendritic cells (DCs), leading to impaired DC maturation and blocking binding of CD80/CD86 to CD28 on conventional T-cells, thereby preventing co-stimulation and T-cell activation. Moreover, TRegs can directly target effector T-cells (TEff) and natural killer (NK) cells for destruction by secreting cytotoxic granzymes and perforin. Secretion of inhibitory cytokines such as TGFβ, IL-10 and IL-35 further inhibit anti-tumor immune response. (2) Tumor-associated macrophages (TAMs) are a major component of the immune infiltrate in solid tumors. Chronic inflammation within the TME and production of IL-4 and IL-13 by TH2 cells and IL-10 by TRegs induce pro-tumorigenic macrophage polarization. In turn, TAMs exacerbate immune suppression by releasing cytokines such as IL-10 and TGFβ that suppress TEff and NK cells but stimulate TRegs. Pro-tumorigenic TAMs also up-regulate metabolic enzymes such as IDO-1 and Arg-1, which can severely affect the composition of the immune infiltrate by competing for catabolism of nutrients. In addition, TAMs can directly inhibit T-cells by expressing immune checkpoint ligands PD-L1 and PD-L2. (3) Myeloid-derived suppressor cells (MDSCs) are a heterogeneous population of immature myeloid cells that accumulate in response to chronic inflammation and fail to differentiate into mature cells. MDSCs secrete significant levels of IL-10 and TGFβ, thereby inducing TReg accumulation and pro-tumorigenic macrophage polarization, while simultaneously inhibiting TEff and NK cells function and activation. Furthermore, MDSCs promote metabolic stress by dramatically depleting nutrients needed for T-cell function. (4) Oncogenic events can directly and indirectly inhibit immune response by multiple mechanisms: a) Numerous cytokines secreted by tumor cells, including TGFβ, IL-10 and the pro-angiogenic molecule VEGF, promote recruitment of immune suppressive cells. b) Down-regulation of pro-inflammatory chemokines, including CCL3, CCL4 and CCL5, and CXCR3 ligands such as CXCL9 and CXCL10 result in decreased DC and T-cell recruitment and impaired T-cell priming/activation. c) Expression of PD-L1 and direct inhibition of T-cell effector function by tumor cells has been observed in numerous cancer types. PD-L1 can be induced by multiple non-exclusive mechanisms, including by cytokines such as type I and II IFNs, TNFα and IL-10, and specific oncogenic events, including chromosomal amplification and up-regulation by oncogenic signaling. d) Decreased immunogenicity may result from defects in antigen presentation and/or defective response to IFNγ, which can occur due to genomic inactivation or downregulation of class I MHC and MHC-related molecules (e.g. B2M) or of genes related to the IFNγ pathway. e) Tumor cells also exert strong metabolic stress on the immune infiltrate by competing for nutrients and secreting byproducts that negatively affect immune effector function. (Reviewed on (,,).)

Text mining of the figure suggests these Homo sapiens genes: APC, CD80, LAG3, CD28, ARG1
